PIK3R2
Type: protein
Organism: Homo sapiens
Identifier: O00459
Protein name: Phosphatidylinositol 3-kinase regulatory subunit beta

Curated causal relations that act on it:
- EPHA2 (Ephrin type-A receptor 2) up-regulates PIK3R2 (indirect).
  Evidence (PMID 7982920; Homo sapiens, T-lymphocyte): In keeping with the above observations, activation of eck by its ligand, b61, increased phosphatidylinositol 3-kinase activity
- ESR1 (Estrogen receptor) up-regulates PIK3R2 by binding.
  Evidence (PMID 16169518; Homo sapiens): Recently, it has been known that er activates phosphatidylinositol-3-oh kinase (pi3k) through binding with the p85 regulatory subunit of pi3k.
- LAT (Linker for activation of T-cells family member 1) up-regulates the activity of PIK3R2 by binding; regulator modified by phosphorylation:Tyr161;Tyr200.
  Evidence (PMID 11368773; Homo sapiens): By substituting these tyrosine residues in LAT with phenylalanine and by utilizing phosphorylated peptides derived from these sites, we mapped the tyrosine residues in LAT required for the direct interaction and activation of Vav, p85/p110alpha and phospholipase Cgamma1 (PLCgamma1). Our results indicate that Tyr(226) and Tyr(191) are required for Vav binding, whereas Tyr(171) and Tyr(132) are necessary for association and activation of phosphoinositide 3-kinase activity and PLCgamma1 respectively.
- TGFBR1 (TGF-beta receptor type-1) up-regulates PIK3R2 by binding.
  Evidence (PMID 9435577; Homo sapiens): These studies revealed that PI 3-kinase is associated in vivo with both TGF-_ receptor subtypes and that TGF-_1 stimulation enhances PI 3-kinase activity associated with type I TGF-_ receptor in hASM cells.
- TGFBR2 (TGF-beta receptor type-2) up-regulates PIK3R2 by binding.
  Evidence (PMID 9435577; Homo sapiens): These studies revealed that PI 3-kinase is associated in vivo with both TGF-_ receptor subtypes and that TGF-_1 stimulation enhances PI 3-kinase activity associated with type I TGF-_ receptor in hASM cells.
- FBXL2 (F-box/LRR-repeat protein 2) destabilizes PIK3R2 by binding.
  Evidence (PMID 23604317; Homo sapiens, HEK-293 cell): FBXL2 binds p85α and p85β. p85β is targeted for ubiquitylation and degradation by SCF FBXL2.
- FBXO2 (F-box only protein 2) destabilizes PIK3R2 by binding.
  Evidence (PMID 23604317; Homo sapiens, HEK-293 cell): FBXL2 interacts with the pool of p85β that is free of p110 PI(3)K catalytic subunits and targets this pool for ubiquitylation and subsequent proteasomal degradation.
- Cullin 1-RBX1-Skp1 (complex: RBX1, SKP1, CUL1) destabilizes PIK3R2 by polyubiquitination.
  Evidence (PMID 23604317; Homo sapiens, HEK-293 cell): FBXL2 interacts with the pool of p85β that is free of p110 PI(3)K catalytic subunits and targets this pool for ubiquitylation and subsequent proteasomal degradation.This result suggests that FBXL2 localization to cell membranes facilitates substrate binding, which in turn stimulates CUL1 neddylation and activation of ubiquitin ligase activity.
- Cullin 3-RBX1-Skp1 (complex: RBX1, SKP1, CUL3) destabilizes PIK3R2 by polyubiquitination.
  Evidence (PMID 23604317; Homo sapiens, HEK-293 cell): FBXL2 binds p85α and p85β. p85β is targeted for ubiquitylation and degradation by SCF FBXL2.
- has-mir-126-3p (microRNA) represses the expression of PIK3R2 by post transcriptional regulation.
  Evidence (PMID 25240815; Homo sapiens): We demonstrated that miR-126-3p was shown to directly bind to the 3′UTR of PIK3R2 by both up-regulation and inhibition of miR-126-3p in Hep-G2 and BEL-7402 cells.  These data suggests that miR-126-3p suppresses angiogenesis in HCC through PIK3R2/P-AKT pathway.
- CBL (E3 ubiquitin-protein ligase CBL) down-regulates PIK3R2 by ubiquitination.
  Evidence (PMID 11526404; Homo sapiens): Cbl-b, a ring-type e3 ubiquitin protein ligase, is implicated in setting the threshold of t lymphocyte activation. The p85 regulatory subunit of phosphatidylinositol 3 kinase (pi3k) was identified as a substrate for cbl-b. We have shown that cbl-b negatively regulated p85 in a proteolysis-independent manner.
- CBLB (E3 ubiquitin-protein ligase CBL-B) down-regulates the activity of PIK3R2 by ubiquitination.
  Evidence (PMID 11087752; Homo sapiens, JURKAT cell): Cbl-b, a RING-type E3 ubiquitin ligase, targets phosphatidylinositol 3-kinase for ubiquitination in T cells. it can be postulated that Cbl-b, as an E3 Ub ligase, may play a general role in functional regulation of its target proteins through ubiquitination in a protein degradation-independent manner.